Organism: Pseudomonas aeruginosa PAO1
Location: Cytoplasmic Membrane
General function: transport
Specific function: transporter activity

## Gene Ontology
Component: membrane
Function: transporter activity
Process: transport

Protein: transport protein ExbD (exbD2, PA0694)